A compound

## Properties
Formula: C9H13ClN2O2
Exact mass: 216.0666
Mol weight: 216.6647

## Classification
Pesticides > Pesticides > Herbicides > Uracil herbicides

The compound described above: Terbacil
KEGG compound C10963

## Cross-references
CAS: 5902-51-2
PubChem: 13146
ChEBI: 9447
NIKKAJI: J3.079A
